Organism: Homo sapiens

Regulation collected from pathway and interaction resources:
1. WNT3A (Protein Wnt-3a) acts on [this complex] [CellChatDB, CellPhoneDB, ICELLNET; PMID 24032637, 35303793]
2. WNT4 (Protein Wnt-4) acts on [this complex] [CellChatDB, CellPhoneDB, ICELLNET; PMID 24032637, 35303793]
3. WNT5A (Protein Wnt-5a) acts on [this complex] [CellPhoneDB, ICELLNET; PMID 24032637, 35303793]
4. WNT10B (Protein Wnt-10b) acts on [this complex] [CellChatDB, ICELLNET; PMID 30594556]
5. WNT5B (Protein Wnt-5b) acts on [this complex] [CellPhoneDB, ICELLNET; PMID 34017835]
6. Signalling regulators without a cited paper, each inhibits [this complex]: APCDD1, RNF43, ZNRF3 [CellChatDB-cofactors]
7. Signalling regulators without a cited paper, each activates [this complex]: BAMBI [CellChatDB-cofactors]
8. Signalling regulators without a cited paper, each acts on [this complex]: WNT1, WNT16, WNT2, WNT2B, WNT3, WNT6, WNT7A, WNT7B, WNT8A, WNT8B, WNT9A, WNT9B [CellChatDB, CellPhoneDB]; WNT10A [CellChatDB]

Intercellular roles and location: adhesion, cell surface, cell surface ligand, extracellular, matrix adhesion, plasma membrane, plasma membrane transmembrane, receptor, transmembrane

Target: FZD6+LRP5
Identifier: complex of O60353_O75197